Ras activates PLCE at the plasma membrane
Structural insights into Phospholipase Cε activity and regulation. Ketaki A. Mahurkar, et al. J Biol Chem. 2026 Apr;302(4). PMC13022664, F6

Ras activates PLCε at the plasma membrane. Ras GTPases are activated in response to receptor tyrosine kinase stimulation. Ras•GTP binds to PLCε via its RA2 domain, and activates the lipase, at least in part, through localization to the plasma membrane. Ras-dependent activation increases PIP2 hydrolysis, promoting Ca2+ release and PKC activation, which initiate pathways necessary for cell survival, proliferation, and differentiation. PIP2 is shown in green and IP3 in spheresorange. PLCε is colored as in Figure 1A. PLCε, phospholipase Cε; PKC, protein kinase C; IP3, inositol-1,4,5-triphosphate; PIP2, phosphatidylinositol-4,5-bisphosphate
